How does the metabolism of tumour cells differ from that of normal cells
How does the metabolism of tumour cells differ from that of normal cells. Nívea Dias Amoêdo, et al. Biosci Rep. 2013;33(6):e00080. PMC3828821, F1

The regulation by HIF-1α, c-Myc and p53 initiate the alterations in some metabolic pathways. Arrows represent alterations caused by the activation of HIF-1α (green arrows), p53 (orange arrows) and c-Myc regulation (white arrows) or others factors (black arrows). ACL, ATP citrate lyase; ASCT, neutral amino acid transporter; CA, carbonic anhydrase; CPT, carnitine palmitoyltransferase; FASN, fatty acid synthase; GLS, glutaminase; GLUT, glucose transporter; GSH, reduced glutathione; HK, hexokinase; IDH, isocitrate dehydrogenase; LAT, L-type amino acid transporter; LDH-A, lactate dehydrogenase isoform A, Mal, malate; MCT, monocarboxylate transporter; ME, malic enzyme; NBC, sodium bicarbonate transporter; NHE, sodium hydrogen exchanger; OAA, oxaloacetato; OXPHOS, oxidative phosphorylation; PDH, pyruvate dehydrogenase; PDK, pyruvate dehydrogenase kinase; PFK, phosphofructokinase; PGM, phosphoglycerate mutase; PPP, pentose phosphate pathway; PYK M2, pyruvate kinase isoform M2; TLK, transketolase; α-KG, alpha ketoglutarate.

Automatic matches of the figure's words to Homo sapiens gene names (unchecked): MAL, FASN, CPT1A, IDH2, PDK1, GLS2, LDHA, CA12, CA9, HK2, HK1, TH
